A biochemical reaction

Equation:
N4-(Acetyl-beta-D-glucosaminyl)asparagine + H2O <=> N-Acetyl-beta-D-glucosaminylamine + L-Aspartate

Compounds:
* H2O (C00001, H2O)
* L-Aspartate (C00049, C4H7NO4)
* N-Acetyl-beta-D-glucosaminylamine (C01239, C8H16N2O5)
* N4-(Acetyl-beta-D-glucosaminyl)asparagine (C04540, C12H21N3O8)

Substrate-product pairs:
* L-Aspartate / N4-(Acetyl-beta-D-glucosaminyl)asparagine (RC00090)
* N-Acetyl-beta-D-glucosaminylamine / N4-(Acetyl-beta-D-glucosaminyl)asparagine (RC00166)

This reaction is N4-(beta-N-acetyl-D-glucosaminyl)-L-asparagine amidohydrolase.
KEGG reaction R03421

Enzymes:
* N4-(beta-N-acetylglucosaminyl)-L-asparaginase (EC 3.5.1.26)

Cross-references:
* RHEA: 11547
